MetaCyc pathway: L-isoleucine biosynthesis IV

7 reactions in ModelSEED biochemistry, ordered through shared intermediates.

1. rxn00674 | Propanoate:CoA ligase (AMP-forming) | ATP + CoA + Propionate <=> PPi + AMP + Propionyl-CoA | EC 6.2.1.1, 6.2.1.17; dG'0 -0.1 +/- 0.0 kcal/mol (openTECR)
2. rxn01575 | L-Isoleucine:2-oxoglutarate aminotransferase | 2-Oxoglutarate + L-Isoleucine <=> L-Glutamate + 3MOP | EC 2.6.1.42
3. rxn03437 | (R)-2,3-Dihydroxy-3-methylpentanoate hydro-lyase | 2,3-Dihydroxy-3-methylvalerate => H2O + 3MOP | EC 4.2.1.9; dG'0 -6.8 +/- 0.4 kcal/mol (eQuilibrator)
4. rxn08043 | pyruvate:2-oxobutanoate acetaldehydetransferase (decarboxylating) | Pyruvate + H+ + 2-Oxobutyrate => CO2 + 2-Aceto-2-hydroxybutanoate | EC 2.2.1.6; dG'0 -10.6 +/- 1.2 kcal/mol (Group contribution)
5. rxn17398 | 2-oxobutyrate synthase | CoA + 2-Oxobutyrate + Oxidized-ferredoxins <=> CO2 + H+ + Propionyl-CoA + Reduced-ferredoxins | EC 1.2.7.2
6. rxn43048 | unnamed reaction | 2,3-Dihydroxy-3-methylvalerate + NAD-P-OR-NOP <=> H+ + 2-Aceto-2-hydroxybutanoate + NADH-P-OR-NOP | EC 1.1.1.383
7. rxn46173 | unnamed reaction | CoA + 2-Oxobutyrate + 2 Oxidized-ferredoxins <=> CO2 + H+ + Propionyl-CoA + 2 Reduced-ferredoxins

Classes: L-isoleucine Biosynthesis; Proteinogenic Amino Acid Biosynthesis; Amino Acid Biosynthesis